NY-CO-41: pathway-derived functional interactions
Reactome functional interaction network. Organism: Homo sapiens.

NY-CO-41 is functionally linked, without direction, to [same complex] CHD3, CHD4, HDAC1, MTA2, RBBP4.